MNXR180148: TR_met41_c_m

Reaction: 3-hydroxy-2-methylpropanoyl-CoA (MNXM1364135) [side 1] = 3-hydroxy-2-methylpropanoyl-CoA (MNXM1364135) [side 2]
Mass and charge balanced. Transport between compartments.
Compounds:
- 3-hydroxy-2-methylpropanoyl-CoA (MNXM1364135; chebi:57340), C25H38N7O18P3S, charge -4, SMILES CC(CO)C(=O)SCCNC(=O)CCNC(=O)[C@H](O)C(C)(C)COP(=O)([O-])OP(=O)([O-])OC[C@H]1O[C@@H](N2C=NC3=C2N=CN=C3N)[C@H](O)[C@@H]1OP(=O)([O-])[O-]

The same reaction in each source database:
- ModelSEED rxn32354 (TR_met41_c_m): 3-Hydroxyisobutyryl-CoA [inside] = 3-Hydroxyisobutyryl-CoA [outside]
